SynGO synapse annotation of Cbln1
Organism: Mus musculus
Type: Gene Ontology causal activity model
Rationale: Fig. 5 F shows clearly the labeling of Cerebellin-1 at the parallel fibre-interneuron synapses. Fig. 6 quantifies the immunogold-localization. 17/11/2017 Pim - CBLN1_MOUSE, Precerebellin, Cerebellin-1 is a known secreted protein that has no TM domains or other known lipid-interacting domains. The localization at the synaptic junction is therefore reasonably assumed to be in the postsynaptic cleft.. Experimental description: "Cbln1 accumulates and colocalizes with Cbln3 and GluRδ2 at parallel fiber-Purkinje cell synapses in the mouse cerebellum", Title of paper

Annotated activities:
1. activity of Cbln1 [electron microscopy, immunodetection assay: PMID 19250438]
   occurs in: synaptic cleft (part of parallel fiber to Purkinje cell synapse) [PMID 19250438]

Gene products: Cbln1